Glucose (part 12 of 14)
Rattus norvegicus, Comparative Toxicogenomics Database, MeSH D005947

- Quercetin inhibits the reaction [Glucose results in increased positive regulation of apoptotic process], in Ganglia, Spinal, Neurons, Cells, Cultured (PMID 23770986)
- S-4-bromobenzylglutathione cyclopentyl diester inhibits the reaction [morroniside inhibits the reaction [Glucose results in increased positive regulation of apoptotic process]], in Femur, Bone Marrow, Mesenchymal Stem Cells (PMID 32643284)
- Scopoletin inhibits the reaction [Glucose results in increased positive regulation of apoptotic process], in Pancreas, Islets of Langerhans, Cell Line, Tumor (PMID 37619648)
- taxifolin inhibits the reaction [Glucose affects positive regulation of apoptotic process], in Myoblasts, Cardiac, Cell Line (PMID 24269735)
- Thioctic Acid inhibits the reaction [Glucose results in increased positive regulation of apoptotic process], in Schwann Cells (PMID 37944786)
- U 0126 inhibits the reaction [2-chloro-N(6)cyclopentyladenosine inhibits the reaction [[Oxygen deficiency co-treated with Glucose deficiency] results in increased positive regulation of apoptotic process]], in Astrocytes, Cells, Cultured (PMID 17293559)
- U 0126 inhibits the reaction [LY 379268 inhibits the reaction [[Oxygen deficiency co-treated with Glucose deficiency] results in increased positive regulation of apoptotic process]], in Astrocytes, Cells, Cultured (PMID 17293559)
- Y 27632 inhibits the reaction [[Oxygen co-treated with [Oxygen deficiency co-treated with Glucose deficiency]] results in increased positive regulation of apoptotic process], in Myocytes, Cardiac, Cell Line (PMID 25305180)
- [[cordycepin co-treated with Glucose] results in increased positive regulation of ATP biosynthetic process] which results in increased abundance of Adenosine Triphosphate, in Insulin-Secreting Cells, Cell Line, Tumor (PMID 35196519)
- Dexamethasone inhibits the reaction [Glucose results in increased positive regulation of ATP biosynthetic process], in Insulin-Secreting Cells, Cell Line, Tumor (PMID 25851902)
- Glucose results in increased positive regulation of ATP biosynthetic process, in Insulin-Secreting Cells, Cell Line, Tumor (PMID 25851902)
- notoginsenoside R1 inhibits the reaction [[Oxygen co-treated with [Oxygen deficiency co-treated with Glucose deficiency]] results in decreased positive regulation of ATP biosynthetic process], in Myocytes, Cardiac, Cell Line (PMID 25305180)
- [Oxygen co-treated with [Oxygen deficiency co-treated with Glucose deficiency]] results in decreased positive regulation of ATP biosynthetic process, in Myocytes, Cardiac (PMID 25305180)
- Berberine inhibits the reaction [Niacinamide inhibits the reaction [Glucose results in increased positive regulation of autophagy]], in Kidney, Cell Line (PMID 39127087)
- FOXO3 protein promotes the reaction [Glucose results in increased positive regulation of autophagy], in Kidney, Cell Line (PMID 39127087)
- Glucose results in increased positive regulation of autophagy, in Kidney, Cell Line (PMID 39127087)
- Niacinamide inhibits the reaction [Glucose results in increased positive regulation of autophagy], in Kidney, Cell Line (PMID 39127087)
- Berberine inhibits the reaction [Glucose results in increased positive regulation of cell death], in Kidney, Cell Line (PMID 39127087)
- Berberine inhibits the reaction [Niacinamide promotes the reaction [Glucose results in increased positive regulation of cell death]], in Kidney, Cell Line (PMID 39127087)
- [Biological Products deficiency co-treated with Glucose deficiency] results in increased positive regulation of cell death, in Myocytes, Cardiac, Cell Line (PMID 22922826)
- cobaltous chloride inhibits the reaction [[Biological Products deficiency co-treated with Glucose deficiency] results in increased positive regulation of cell death], in Myocytes, Cardiac, Cell Line (PMID 22922826)
- Glucose results in increased positive regulation of cell death, in Pancreas, Islets of Langerhans, Cell Line, Tumor (PMID 37619648)
- Glucose results in increased positive regulation of cell death, in Kidney, Cell Line (PMID 39127087)
- GSK3B protein inhibits the reaction [MIR135A2 mRNA inhibits the reaction [[Oxygen deficiency co-treated with Glucose deficiency] results in increased positive regulation of cell death]], in Cerebral Cortex, Neurons, Cells, Cultured (PMID 29719095)
- MIR135A2 mRNA inhibits the reaction [[Oxygen deficiency co-treated with Glucose deficiency] results in increased positive regulation of cell death], in Cerebral Cortex, Neurons, Cells, Cultured (PMID 29719095)
- Niacinamide promotes the reaction [Glucose results in increased positive regulation of cell death], in Kidney, Cell Line (PMID 39127087)
- [Oxygen deficiency co-treated with Glucose deficiency] results in increased positive regulation of cell death, in Cerebral Cortex, Neurons, Cells, Cultured (PMID 29719095)
- Scopoletin inhibits the reaction [Glucose results in increased positive regulation of cell death], in Pancreas, Islets of Langerhans, Cell Line, Tumor (PMID 37619648)
- SRT1720 inhibits the reaction [Glucose results in increased positive regulation of cell death], in Kidney, Cell Line (PMID 39127087)
- tanespimycin inhibits the reaction [cobaltous chloride inhibits the reaction [[Biological Products deficiency co-treated with Glucose deficiency] results in increased positive regulation of cell death]], in Myocytes, Cardiac, Cell Line (PMID 22922826)
- tanespimycin promotes the reaction [[Biological Products deficiency co-treated with Glucose deficiency] results in increased positive regulation of cell death], in Myocytes, Cardiac, Cell Line (PMID 22922826)
- Glucose results in decreased positive regulation of cell population proliferation, in Mesangial Cells, Cells, Cultured (PMID 22561310)
- [JTE 013 binds to and results in decreased activity of S1PR2 protein] inhibits the reaction [[sphingosine 1-phosphate co-treated with Glucose] affects positive regulation of cell population proliferation], in Mesangial Cells, Cells, Cultured (PMID 22406263)
- NAD inhibits the reaction [Glucose results in decreased positive regulation of cell population proliferation], in Mesangial Cells, Cells, Cultured (PMID 22561310)
- Niacinamide inhibits the reaction [Sirolimus inhibits the reaction [Glucose results in decreased positive regulation of cell population proliferation]], in Mesangial Cells, Cells, Cultured (PMID 22561310)
- Resveratrol inhibits the reaction [Glucose results in decreased positive regulation of cell population proliferation], in Mesangial Cells, Cells, Cultured (PMID 22561310)
- Sirolimus inhibits the reaction [Glucose results in decreased positive regulation of cell population proliferation], in Mesangial Cells, Cells, Cultured (PMID 22561310)
- SIRT1 protein promotes the reaction [NAD inhibits the reaction [Glucose results in decreased positive regulation of cell population proliferation]], in Mesangial Cells, Cells, Cultured (PMID 22561310)
- SIRT1 protein promotes the reaction [Resveratrol inhibits the reaction [Glucose results in decreased positive regulation of cell population proliferation]], in Mesangial Cells, Cells, Cultured (PMID 22561310)
- SIRT1 protein promotes the reaction [Sirolimus inhibits the reaction [Glucose results in decreased positive regulation of cell population proliferation]], in Mesangial Cells, Cells, Cultured (PMID 22561310)
- [sphingosine 1-phosphate co-treated with Glucose] affects positive regulation of cell population proliferation, in Mesangial Cells, Cells, Cultured (PMID 22406263)
- [Glucose co-treated with Tolbutamide] results in increased positive regulation of cell size, in Insulin-Secreting Cells, Cells, Cultured (PMID 15565369)
- Glucose results in increased positive regulation of cellular senescence, in Mesangial Cells, Cells, Cultured (PMID 22561310)
- NAD inhibits the reaction [Glucose results in increased positive regulation of cellular senescence], in Mesangial Cells, Cells, Cultured (PMID 22561310)
- Niacinamide inhibits the reaction [Sirolimus inhibits the reaction [Glucose results in increased positive regulation of cellular senescence]], in Mesangial Cells, Cells, Cultured (PMID 22561310)
- Resveratrol inhibits the reaction [Glucose results in increased positive regulation of cellular senescence], in Mesangial Cells, Cells, Cultured (PMID 22561310)
- Sirolimus inhibits the reaction [Glucose results in increased positive regulation of cellular senescence], in Mesangial Cells, Cells, Cultured (PMID 22561310)
- SIRT1 protein promotes the reaction [NAD inhibits the reaction [Glucose results in increased positive regulation of cellular senescence]], in Mesangial Cells, Cells, Cultured (PMID 22561310)
- SIRT1 protein promotes the reaction [Resveratrol inhibits the reaction [Glucose results in increased positive regulation of cellular senescence]], in Mesangial Cells, Cells, Cultured (PMID 22561310)
- SIRT1 protein promotes the reaction [Sirolimus inhibits the reaction [Glucose results in increased positive regulation of cellular senescence]], in Mesangial Cells, Cells, Cultured (PMID 22561310)
- Curcumin analog inhibits the reaction [Glucose results in increased positive regulation of collagen biosynthetic process], in Myocytes, Cardiac, Cell Line (PMID 28700904)
- Curcumin analog inhibits the reaction [Glucose results in increased positive regulation of collagen biosynthetic process], in Kidney, Cell Line (PMID 28700904)
- Curcumin inhibits the reaction [Glucose results in increased positive regulation of collagen biosynthetic process], in Kidney, Cell Line (PMID 28700904)
- Glucose results in increased positive regulation of collagen biosynthetic process, in Myocytes, Cardiac, Cell Line (PMID 28700904)
- Glucose results in increased positive regulation of collagen biosynthetic process, in Kidney, Cell Line (PMID 28700904)
- Glucose results in increased positive regulation of cysteine-type endopeptidase activity involved in apoptotic process, in Heart, Cell Line (PMID 37757635)
- linderalactone inhibits the reaction [Glucose results in increased positive regulation of cysteine-type endopeptidase activity involved in apoptotic process], in Heart, Cell Line (PMID 37757635)
- diosmetin inhibits the reaction [[Oxygen deficiency co-treated with Glucose deficiency] results in increased positive regulation of cytolysis], in PC12 Cells (PMID 35191607)
- KEAP1 protein inhibits the reaction [diosmetin inhibits the reaction [[Oxygen deficiency co-treated with Glucose deficiency] results in increased positive regulation of cytolysis]], in PC12 Cells (PMID 35191607)
- NFE2L2 protein promotes the reaction [diosmetin inhibits the reaction [[Oxygen deficiency co-treated with Glucose deficiency] results in increased positive regulation of cytolysis]], in PC12 Cells (PMID 35191607)
- N-(oxo-5,6-dihydrophenanthridin-2-yl)-N,N-dimethylacetamide hydrochloride inhibits the reaction [[Oxygen deficiency co-treated with Glucose deficiency] results in increased positive regulation of cytolysis], in Cerebral Cortex, Neurons, Cells, Cultured (PMID 11179503)
- [Oxygen deficiency co-treated with Glucose deficiency] results in increased positive regulation of cytolysis, in Cerebral Cortex, Neurons, Cells, Cultured (PMID 11179503)
- [Oxygen deficiency co-treated with Glucose deficiency] results in increased positive regulation of cytolysis, in PC12 Cells (PMID 35191607)
- 2-(2-amino-3-methoxyphenyl)-4H-1-benzopyran-4-one inhibits the reaction [Glucose results in increased positive regulation of ERK1 and ERK2 cascade], in Aorta, Muscle, Smooth, Vascular, Cells, Cultured (PMID 12409145)
- bisindolylmaleimide I inhibits the reaction [Glucose results in increased positive regulation of ERK1 and ERK2 cascade], in Aorta, Muscle, Smooth, Vascular, Cells, Cultured (PMID 12409145)
- Glucose results in increased positive regulation of ERK1 and ERK2 cascade, in Aorta, Muscle, Smooth, Vascular, Cells, Cultured (PMID 12409145)
- [Lactic Acid results in increased positive regulation of gluconeogenesis] which results in increased secretion of Glucose, in Liver (PMID 24287564)
- Synephrine promotes the reaction [[Lactic Acid results in increased positive regulation of gluconeogenesis] which results in increased secretion of Glucose], in Liver (PMID 24287564)
- [4-hydroxyisoleucine analog results in increased positive regulation of glucose import] which results in increased uptake of Glucose, in Muscle, Skeletal, Cell Line (PMID 25636873)
- [4-hydroxyisoleucine results in increased positive regulation of glucose import] which results in increased uptake of Glucose, in Muscle, Skeletal, Cell Line (PMID 25636873)
- Calcium deficiency inhibits the reaction [[Synephrine results in increased positive regulation of glycogen catabolic process] which results in increased secretion of Glucose], in Liver (PMID 24287564)
- [fipronil results in increased positive regulation of glycogen catabolic process] which results in increased abundance of Glucose, in Liver (PMID 25943759)
- Prazosin inhibits the reaction [[Synephrine results in increased positive regulation of glycogen catabolic process] which results in increased secretion of Glucose], in Liver (PMID 24287564)
- Propranolol inhibits the reaction [[Synephrine results in increased positive regulation of glycogen catabolic process] which results in increased secretion of Glucose], in Liver (PMID 24287564)
- [Synephrine results in increased positive regulation of glycogen catabolic process] which results in increased secretion of Glucose, in Liver (PMID 24287564)
- Yohimbine inhibits the reaction [[Synephrine results in increased positive regulation of glycogen catabolic process] which results in increased secretion of Glucose], in Liver (PMID 24287564)
- 4-hydroxy-3-(4-(2-hydroxyphenyl)phenyl)-6-oxo-7H-thieno(2,3-b)pyridine-5-carbonitrile inhibits the reaction [[Glucose co-treated with S 4048] results in increased positive regulation of glycolytic process], in Liver, Hepatocytes, Cells, Cultured (PMID 31974165)
- 4-hydroxy-3-(4-(2-hydroxyphenyl)phenyl)-6-oxo-7H-thieno(2,3-b)pyridine-5-carbonitrile inhibits the reaction [[[Glucose co-treated with S 4048] results in increased positive regulation of glycolytic process] which results in increased abundance of Glyceraldehyde 3-Phosphate metabolite], in Liver, Hepatocytes, Cells, Cultured (PMID 31974165)
- [Galactose co-treated with Glucose deficiency] inhibits the reaction [Isoxazoles results in increased positive regulation of glycolytic process], in Muscle Fibers, Skeletal, Cell Line (PMID 28942197)
- Glucose results in increased positive regulation of glycolytic process, in Liver, Hepatocytes, Cells, Cultured (PMID 31974165)
- [Glucose results in increased positive regulation of glycolytic process] which results in increased abundance of Glyceraldehyde 3-Phosphate metabolite, in Liver, Hepatocytes, Cells, Cultured (PMID 31974165)
- [Rotenone results in increased positive regulation of glycolytic process] which results in decreased abundance of Glucose, in Myocytes, Cardiac, Cell Line, Transformed (PMID 33137417)
- Glucose promotes the reaction [Vitamin K 3 results in increased positive regulation of hydrogen peroxide biosynthetic process], in Insulin-Secreting Cells, Cell Line, Tumor (PMID 27558805)
- Glucose results in increased positive regulation of hydrogen peroxide biosynthetic process, in Insulin-Secreting Cells, Cell Line, Tumor (PMID 27558805)
- Glucose results in increased positive regulation of insulin secretion, in Islets of Langerhans (PMID 9492047)
- pimobendan promotes the reaction [Glucose results in increased positive regulation of insulin secretion], in Islets of Langerhans (PMID 9492047)
- 3-Pyridinecarboxylic acid, 1,4-dihydro-2,6-dimethyl-5-nitro-4-(2-(trifluoromethyl)phenyl)-, Methyl ester inhibits the reaction [spinasterol promotes the reaction [Glucose results in increased positive regulation of insulin secretion involved in cellular response to glucose stimulus]], in Insulin-Secreting Cells, Cell Line, Tumor (PMID 35270128)
- 4-hydroxyisoleucine promotes the reaction [Glucose results in increased positive regulation of insulin secretion involved in cellular response to glucose stimulus], in Islets of Langerhans (PMID 9519714)
- AICA ribonucleotide inhibits the reaction [[Glucose results in increased positive regulation of insulin secretion involved in cellular response to glucose stimulus] which results in increased secretion of INS1 protein], in Insulin-Secreting Cells, Cell Line, Tumor (PMID 19438972)
- CD38 protein affects the reaction [imeglimin promotes the reaction [Glucose results in increased positive regulation of insulin secretion involved in cellular response to glucose stimulus]], in Islets of Langerhans, Cells, Cultured (PMID 33606677)
- cordycepin promotes the reaction [[Glucose results in increased positive regulation of insulin secretion involved in cellular response to glucose stimulus] which results in increased secretion of INS1 protein], in Insulin-Secreting Cells, Cell Line, Tumor (PMID 35196519)
- Diazoxide inhibits the reaction [spinasterol promotes the reaction [Glucose results in increased positive regulation of insulin secretion involved in cellular response to glucose stimulus]], in Insulin-Secreting Cells, Cell Line, Tumor (PMID 35270128)
- dorsomorphin promotes the reaction [[Glucose results in increased positive regulation of insulin secretion involved in cellular response to glucose stimulus] which results in increased secretion of INS1 protein], in Insulin-Secreting Cells, Cell Line, Tumor (PMID 19438972)
- Gliclazide promotes the reaction [Glucose results in increased positive regulation of insulin secretion involved in cellular response to glucose stimulus], in Insulin-Secreting Cells, Cell Line, Tumor (PMID 35270128)
- Glucose results in decreased positive regulation of insulin secretion involved in cellular response to glucose stimulus, in Insulin-Secreting Cells, Cell Line, Tumor (PMID 28027979)
- Glucose results in increased positive regulation of insulin secretion involved in cellular response to glucose stimulus, in Islets of Langerhans, Cells, Cultured (PMID 33606677)
- [Glucose results in increased positive regulation of insulin secretion involved in cellular response to glucose stimulus] which results in increased secretion of INS1 protein, in Insulin-Secreting Cells, Cell Line, Tumor (PMID 19438972)
- Glyburide promotes the reaction [spinasterol promotes the reaction [Glucose results in increased positive regulation of insulin secretion involved in cellular response to glucose stimulus]], in Insulin-Secreting Cells, Cell Line, Tumor (PMID 35270128)
- imeglimin promotes the reaction [Glucose results in increased positive regulation of insulin secretion involved in cellular response to glucose stimulus], in Islets of Langerhans, Cells, Cultured (PMID 33606677)
- Leucine inhibits the reaction [[Glucose results in increased positive regulation of insulin secretion involved in cellular response to glucose stimulus] which results in increased secretion of INS1 protein], in Insulin-Secreting Cells, Cell Line, Tumor (PMID 19438972)
- Niacinamide promotes the reaction [imeglimin promotes the reaction [Glucose results in increased positive regulation of insulin secretion involved in cellular response to glucose stimulus]], in Islets of Langerhans, Cells, Cultured (PMID 33606677)
- Nifedipine promotes the reaction [spinasterol promotes the reaction [Glucose results in increased positive regulation of insulin secretion involved in cellular response to glucose stimulus]], in Insulin-Secreting Cells, Cell Line, Tumor (PMID 35270128)
- Ozone inhibits the reaction [[Glucose results in increased positive regulation of insulin secretion involved in cellular response to glucose stimulus] which results in increased abundance of Insulin], in Serum (PMID 35737395)
- Ryanodine inhibits the reaction [imeglimin promotes the reaction [Glucose results in increased positive regulation of insulin secretion involved in cellular response to glucose stimulus]], in Islets of Langerhans, Cells, Cultured (PMID 33606677)
- spinasterol promotes the reaction [Glucose results in increased positive regulation of insulin secretion involved in cellular response to glucose stimulus], in Insulin-Secreting Cells, Cell Line, Tumor (PMID 35270128)
- Glucose results in increased positive regulation of lipid catabolic process, in Pancreas, Islets of Langerhans, Cell Line, Tumor (PMID 37619648)
- Scopoletin inhibits the reaction [Glucose results in increased positive regulation of lipid catabolic process], in Pancreas, Islets of Langerhans, Cell Line, Tumor (PMID 37619648)
- Berberine inhibits the reaction [Glucose results in increased positive regulation of mitochondrial depolarization], in Kidney, Cell Line (PMID 39127087)
- formononetin inhibits the reaction [Glucose results in increased positive regulation of mitochondrial depolarization], in Schwann Cells (PMID 37944786)
- Glucose results in increased positive regulation of mitochondrial depolarization, in Schwann Cells (PMID 37944786)
- Glucose results in increased positive regulation of mitochondrial depolarization, in Kidney, Cell Line (PMID 39127087)
- SRT1720 inhibits the reaction [Glucose results in increased positive regulation of mitochondrial depolarization], in Kidney, Cell Line (PMID 39127087)
- Thioctic Acid inhibits the reaction [Glucose results in increased positive regulation of mitochondrial depolarization], in Schwann Cells (PMID 37944786)
- [Glucose deficiency co-treated with Galactose co-treated with Pyruvic Acid] results in increased positive regulation of mitochondrial DNA replication, in Myoblasts, Cardiac, Cell Line (PMID 25997894)
- 3-(2,4-dichloro-5-methoxyphenyl)-2-sulfanyl-4(3H)-quinazolinone inhibits the reaction [Glucose inhibits the reaction [Sevoflurane inhibits the reaction [Oxygen deficiency results in increased positive regulation of mitochondrial fission]]], in Myocytes, Cardiac, Cells, Cultured (PMID 27684054)
- Glucose inhibits the reaction [Sevoflurane inhibits the reaction [Oxygen deficiency results in increased positive regulation of mitochondrial fission]], in Myocytes, Cardiac, Cells, Cultured (PMID 27684054)
- Glucose results in increased positive regulation of mitochondrial fission, in Myocytes, Cardiac, Cells, Cultured (PMID 27684054)
- Oxygen deficiency promotes the reaction [Glucose results in increased positive regulation of mitochondrial fission], in Myocytes, Cardiac, Cells, Cultured (PMID 27684054)
- 3-(2,4-dichloro-5-methoxyphenyl)-2-sulfanyl-4(3H)-quinazolinone inhibits the reaction [Glucose inhibits the reaction [Sevoflurane inhibits the reaction [Oxygen deficiency results in increased positive regulation of mitochondrial membrane permeability]]], in Myocytes, Cardiac, Cells, Cultured (PMID 27684054)
- Glucose inhibits the reaction [Sevoflurane inhibits the reaction [Oxygen deficiency results in increased positive regulation of mitochondrial membrane permeability]], in Myocytes, Cardiac, Cells, Cultured (PMID 27684054)
- Glucose results in increased positive regulation of mitochondrial membrane permeability, in Myocytes, Cardiac, Cells, Cultured (PMID 27684054)
- Oxygen deficiency promotes the reaction [Glucose results in increased positive regulation of mitochondrial membrane permeability], in Myocytes, Cardiac, Cells, Cultured (PMID 27684054)
- 3-(2,4-dichloro-5-methoxyphenyl)-2-sulfanyl-4(3H)-quinazolinone inhibits the reaction [Glucose inhibits the reaction [Sevoflurane inhibits the reaction [Oxygen deficiency results in decreased positive regulation of mitochondrial membrane potential]]], in Myocytes, Cardiac, Cells, Cultured (PMID 27684054)
- [Biological Products deficiency co-treated with Glucose deficiency] results in decreased positive regulation of mitochondrial membrane potential, in Myocytes, Cardiac, Cell Line (PMID 22922826)
- Carbenoxolone inhibits the reaction [[Oxygen deficiency co-treated with Glucose deficiency] results in increased positive regulation of mitochondrial membrane potential], in CA1 Region, Hippocampal, Interneurons, GABAergic Neurons (PMID 25966616)
- cobaltous chloride inhibits the reaction [[Biological Products deficiency co-treated with Glucose deficiency] results in decreased positive regulation of mitochondrial membrane potential], in Myocytes, Cardiac, Cell Line (PMID 22922826)
- Glucose inhibits the reaction [Sevoflurane inhibits the reaction [Oxygen deficiency results in decreased positive regulation of mitochondrial membrane potential]], in Myocytes, Cardiac, Cells, Cultured (PMID 27684054)
- Glucose results in decreased positive regulation of mitochondrial membrane potential, in Myocytes, Cardiac, Cells, Cultured (PMID 27684054)
- methyllycaconitine inhibits the reaction [[Oxygen deficiency co-treated with Glucose deficiency] results in increased positive regulation of mitochondrial membrane potential], in CA1 Region, Hippocampal, Interneurons, GABAergic Neurons (PMID 25966616)
- notoginsenoside R1 inhibits the reaction [[Oxygen co-treated with [Oxygen deficiency co-treated with Glucose deficiency]] results in decreased positive regulation of mitochondrial membrane potential], in Cerebral Cortex, Neurons (PMID 24720662)
- [Oxygen co-treated with [Oxygen deficiency co-treated with Glucose deficiency]] results in decreased positive regulation of mitochondrial membrane potential, in Cerebral Cortex, Neurons (PMID 24720662)
- [Oxygen deficiency co-treated with Glucose deficiency] results in increased positive regulation of mitochondrial membrane potential, in CA1 Region, Hippocampal, Interneurons, GABAergic Neurons (PMID 25966616)
- Oxygen deficiency promotes the reaction [Glucose results in decreased positive regulation of mitochondrial membrane potential], in Myocytes, Cardiac, Cells, Cultured (PMID 27684054)
- tanespimycin inhibits the reaction [cobaltous chloride inhibits the reaction [[Biological Products deficiency co-treated with Glucose deficiency] results in decreased positive regulation of mitochondrial membrane potential]], in Myocytes, Cardiac, Cell Line (PMID 22922826)
- 15-Hydroxy-11 alpha,9 alpha-(epoxymethano)prosta-5,13-dienoic Acid inhibits the reaction [notoginsenoside R1 inhibits the reaction [[Oxygen co-treated with [Oxygen deficiency co-treated with Glucose deficiency]] results in decreased positive regulation of mitochondrion organization]], in Myocytes, Cardiac, Cell Line (PMID 25305180)
- notoginsenoside R1 inhibits the reaction [[Oxygen co-treated with [Oxygen deficiency co-treated with Glucose deficiency]] results in decreased positive regulation of mitochondrion organization], in Myocytes, Cardiac, Cell Line (PMID 25305180)
- [Oxygen co-treated with [Oxygen deficiency co-treated with Glucose deficiency]] results in decreased positive regulation of mitochondrion organization, in Myocytes, Cardiac (PMID 25305180)
- Y 27632 inhibits the reaction [[Oxygen co-treated with [Oxygen deficiency co-treated with Glucose deficiency]] results in decreased positive regulation of mitochondrion organization], in Myocytes, Cardiac, Cell Line (PMID 25305180)
- Glucose results in decreased positive regulation of mitotic cell cycle, in Mesangial Cells, Cells, Cultured (PMID 22561310)
- NAD inhibits the reaction [Glucose results in decreased positive regulation of mitotic cell cycle], in Mesangial Cells, Cells, Cultured (PMID 22561310)
- Niacinamide inhibits the reaction [Sirolimus inhibits the reaction [Glucose results in decreased positive regulation of mitotic cell cycle]], in Mesangial Cells, Cells, Cultured (PMID 22561310)
- Resveratrol inhibits the reaction [Glucose results in decreased positive regulation of mitotic cell cycle], in Mesangial Cells, Cells, Cultured (PMID 22561310)
- Sirolimus inhibits the reaction [Glucose results in decreased positive regulation of mitotic cell cycle], in Mesangial Cells, Cells, Cultured (PMID 22561310)
- SIRT1 protein promotes the reaction [NAD inhibits the reaction [Glucose results in decreased positive regulation of mitotic cell cycle]], in Mesangial Cells, Cells, Cultured (PMID 22561310)
- SIRT1 protein promotes the reaction [Resveratrol inhibits the reaction [Glucose results in decreased positive regulation of mitotic cell cycle]], in Mesangial Cells, Cells, Cultured (PMID 22561310)
- SIRT1 protein promotes the reaction [Sirolimus inhibits the reaction [Glucose results in decreased positive regulation of mitotic cell cycle]], in Mesangial Cells, Cells, Cultured (PMID 22561310)
- AG 1879 inhibits the reaction [[Oxygen deficiency co-treated with Glucose deficiency] results in increased positive regulation of NAD(P)H oxidase activity], in Myocytes, Cardiac, Cell Line (PMID 29702141)
- Antigen-Antibody Complex inhibits the reaction [[Oxygen deficiency co-treated with Glucose deficiency] results in increased positive regulation of NAD(P)H oxidase activity], in Myocytes, Cardiac, Cell Line (PMID 29702141)
- Antigen-Antibody Complex inhibits the reaction [[Oxygen deficiency co-treated with Glucose deficiency] results in increased positive regulation of NAD(P)H oxidase activity], in Heart Ventricles, Myocardium (PMID 29702141)
- Chlorpromazine inhibits the reaction [[Oxygen deficiency co-treated with Glucose deficiency] results in increased positive regulation of NAD(P)H oxidase activity], in Myocytes, Cardiac, Cell Line (PMID 29702141)
- [Oxygen deficiency co-treated with Glucose deficiency] results in increased positive regulation of NAD(P)H oxidase activity, in Myocytes, Cardiac, Cell Line (PMID 29702141)
- [Oxygen deficiency co-treated with Glucose deficiency] results in increased positive regulation of NAD(P)H oxidase activity, in Heart Ventricles, Myocardium (PMID 29702141)
- 3-(2,4-dichloro-5-methoxyphenyl)-2-sulfanyl-4(3H)-quinazolinone inhibits the reaction [Glucose inhibits the reaction [Sevoflurane inhibits the reaction [Oxygen deficiency results in increased positive regulation of necrotic cell death]]], in Myocytes, Cardiac, Cells, Cultured (PMID 27684054)
